A logical model


Species
- TBET: levels 0-1
- IFNG: levels 0-1
- GATA3: levels 0-1
- IL2: levels 0-1
- IL4: levels 0-1
- RORGT: levels 0-1
- IL21: levels 0-1
- FOXP3: levels 0-1
- TGFB: levels 0-1
- IL10: levels 0-1
- IL12e: levels 0-1
- IFNGe: levels 0-1
- IL2e: levels 0-1
- IL4e: levels 0-1
- IL21e: levels 0-1
- TGFBe: levels 0-1
- IL10e: levels 0-1
- IL27e: levels 0-1
- INSULIN: levels 0-1

Logical rules
- TBET: level 1 if (IFNG = 1 or IL12e = 1 and not (IL21 = 1 or IL4 = 1 or IL10 = 1) or TBET = 1) and not (IL4 = 1 or GATA3 = 1 or IL21 = 1); otherwise 0
   inputs: TBET (regulates), IFNG (regulates), GATA3 (regulates), IL4 (regulates), IL21 (regulates), IL10 (regulates), IL12e (regulates)
- IFNG: level 1 if (IFNGe = 1 or (IFNG = 1 or TBET = 1) and not (GATA3 = 1 or TGFB = 1)) and not (IL21 = 1 or IL4 = 1 or IL10 = 1); otherwise 0
   inputs: TBET (regulates), IFNG (regulates), GATA3 (regulates), IL4 (regulates), IL21 (regulates), TGFB (regulates), IL10 (regulates), IFNGe (regulates)
- GATA3: level 1 if (IL2 = 1 and IL4 = 1 or GATA3 = 1) and not (TBET = 1 or TGFB = 1 or IL21 = 1 or IFNG = 1); otherwise 0
   inputs: TBET (regulates), IFNG (regulates), GATA3 (regulates), IL2 (regulates), IL4 (regulates), IL21 (regulates), TGFB (regulates)
- IL2: level 1 if (IL2e = 1 or IL2 = 1 and FOXP3 = 0) and not (IFNG = 1 or IL21 = 1 or IL10 = 1 and FOXP3 = 0); otherwise 0
   inputs: IFNG (regulates), IL2 (regulates), IL21 (regulates), FOXP3 (regulates), IL10 (regulates), IL2e (regulates)
- IL4: level 1 if (IL4e = 1 or GATA3 = 1 and (IL2 = 1 or IL4 = 1) and TBET = 0) and not (IFNG = 1 or IL21 = 1); otherwise 0
   inputs: TBET (regulates), IFNG (regulates), GATA3 (regulates), IL2 (regulates), IL4 (regulates), IL21 (regulates), IL4e (regulates)
- RORGT: level 1 if IL21 = 1 and TGFB = 1 and not (TBET = 1 or FOXP3 = 1 or GATA3 = 1); otherwise 0
   inputs: TBET (regulates), GATA3 (regulates), IL21 (regulates), FOXP3 (regulates), TGFB (regulates)
- IL21: level 1 if (IL21e = 1 or IL21 = 1 or RORGT = 1) and not (IFNG = 1 or IL4 = 1 or IL10 = 1 or IL2 = 1); otherwise 0
   inputs: IFNG (regulates), IL2 (regulates), IL4 (regulates), RORGT (regulates), IL21 (regulates), IL10 (regulates), IL21e (regulates)
- FOXP3: level 1 if IL2 = 1 and (TGFB = 1 or FOXP3 = 1) and not (IL21 = 1 or RORGT = 1); otherwise 0
   inputs: IL2 (regulates), RORGT (regulates), IL21 (regulates), FOXP3 (regulates), TGFB (regulates)
- TGFB: level 1 if TGFBe = 1 or (TGFB = 1 or FOXP3 = 1) and IL21 = 0; otherwise 0
   inputs: IL21 (regulates), FOXP3 (regulates), TGFB (regulates), TGFBe (regulates)
- IL10: level 1 if IL10e = 1 or IL10 = 1 and (IFNG = 1 or IL21 = 1 or TGFB = 1 or GATA3 = 1 or IL27e = 1) and INSULIN = 0; otherwise 0
   inputs: IFNG (regulates), GATA3 (regulates), IL21 (regulates), TGFB (regulates), IL10 (regulates), IL10e (regulates), IL27e (regulates), INSULIN (regulates)

This is Sanchez2017 -  Inflammatory responses during acute hyperinsulinemia (SBML model, repository sybila/biodivine-boolean-models).



Sanchez2017 - Inflammatory responses during acute hyperinsulinemia
This model is described in the article:
The CD4+ T cell regulatory network mediates inflammatory responses during acute hyperinsulinemia: a simulation study
Mariana E. Martinez-Sanchez, Marcia Hiriart, Elena R. Alvarez-Buylla
BMC Systems Biology
Abstract:
Obesity is frequently linked to insulin resistance, high insulin levels, chronic inflammation, and alterations in the behaviour of CD4+ T cells. Despite the biomedical importance of this condition, the system-level mechanisms that alter CD4+ T cell differentiation and plasticity are not well understood. We model how hyperinsulinemia alters the dynamics of the CD4+ T regulatory network, and this, in turn, modulates cell differentiation and plasticity. Different polarizing microenvironments are simulated under basal and high levels of insulin to assess impacts on cell-fate attainment and robustness in response to transient perturbations. In the presence of high levels of insulin Th1 and Th17 become more stable to transient perturbations, and their basin sizes are augmented, Tr1 cells become less stable or disappear, while TGF? producing cells remain unaltered. Hence, the model provides a dynamic system-level framework and explanation to further understand the documented and apparently paradoxical role of TGF? in both inflammation and regulation of immune responses, as well as the emergence of the adipose Treg phenotype. Furthermore, our simulations provide new predictions on the impact of the microenvironment in the coexistence of the different cell types, suggesting that in pro-Th1, pro-Th2 and pro-Th17 environments effector and regulatory cells can coexist, but that high levels of insulin severely diminish regulatory cells, especially in a pro-Th17 environment. This work provides a first step towards a system-level formal and dynamic framework to integrate further experimental data in the study of complex inflammatory diseases.